EC 3.2.1.88: non-reducing end beta-L-arabinopyranosidase

Reaction catalysed:
- Removal of a terminal beta-L-arabinopyranose residue from the non-reducing end of its substrate
Other names: beta-L-arabinosidase; beta-L-arabinoside arabinohydrolase; vicianosidase
Comments:
- The enzyme, which was characterized from dormant seeds of the plant Cajanus cajan (pigeon pea), has been shown to remove the terminal non-reducing beta-L-arabinopyranoside residue from the artificial substrate p-nitrophenyl-beta-L-arabinopyranose.
- In the presence of methanol the enzyme demonstrates transglycosylase activity, transferring the arabinose moiety to methanol while retaining the anomeric configuration, generating 1-O-methyl-beta-L-arabinopyranose.
Class: Hydrolases (EC 3.-.-.-) > Glycosylases (EC 3.2.-.-) > Glycosidases, i.e. enzymes hydrolyzing O- and S-glycosyl compounds (EC 3.2.1.-)
